EC 2.5.1.52: L-mimosine synthase

Other names: O(3)-acetyl-L-serine acetate-lyase (adding 3,4-dihydroxypyridin-1-yl)
Class: Transferases (EC 2.-.-.-) > Transferring alkyl or aryl groups, other than methyl groups (EC 2.5.-.-) > Transferring alkyl or aryl groups, other than methyl groups (EC 2.5.1.-)
Reaction catalysed:
- 3,4-dihydroxypyridine + O-acetyl-L-serine = 3-(3,4-dihydroxypyridin-1-yl)-L-alanine + acetate + H(+)
Rhea reactions: 3,4-dihydroxypyridine + O-acetyl-L-serine = 3-(3,4-dihydroxypyridin-1-yl)-L-alanine + acetate + H(+) (RHEA:12693)
Comments:
- Brings about the biosynthesis of L-mimosine in Leucaena sp. and Mimosa.
- Not identical with EC 2.5.1.51.
- Formerly EC 4.2.99.15.
Cofactors recorded on its proteins: pyridoxal 5'-phosphate (1)
Pathways recorded on its proteins:
- Amino-acid biosynthesis; L-cysteine biosynthesis; L-cysteine from L-serine (1)

Swiss-Prot proteins (1 in 1 organisms):
- Citrullus lanatus (Watermelon) (Citrullus vulgaris): Q43317
